Reaction: Hydroxylamine + Benzamide <-> NH3 + Benzoylhydroxamic acid (SABIO-RK)

Rhodococcus sp.: amidase (EC 3.5.1.4). Source: Acyl transfer activity of an amidase from Rhodococcus sp. strain R312: formation of a wide range of hydroxamic acids (PMID 9687439).
  - Hydroxylamine + Benzamide => NH3 + Benzoylhydroxamic acid; rate law Ping Pong Bi Bi; recombinant; pH 7, 22 °C; concentration(unknown compound) 0.00165 mg/ml, concentration(Hydroxylamine) 0.5 M, Km(Hydroxylamine) 0.014 M, concentration(Benzamide) 0.1 M, Km(Benzamide) 0.0001 M, kcat 6 s^-1